# Bannayan-Riley-Ruvalcaba Syndrome
Organism: Homo sapiens
Source: DisGeNet, disease

Members (2):
1. FGFR2, PTEN